MNXR206275: reaction in the MetaNetX namespace

Reaction: Lysopc A C28:1 (Delta 5) + R total 2 position = Phosphatidylcholine + H2O
Not balanced or not checked.
Compounds:
- Lysopc A C28:1 (Delta 5) (MNXM1560715; vmhM:pcholn281_hs), C36H73NO7P, charge 1, SMILES CCCCCCCCCCCCCCCCCCCCCCC=CCCCC(=O)OCC(O)COP(=O)(O)OCC[N+](C)(C)C
- R total 2 position (MNXM1563867; vmhM:Rtotal2), CO2*, charge -1, SMILES [*]C(=O)[O-]
- Phosphatidylcholine (MNXM1564056; vmhM:pchol_hs), C10H18NO8P*2, charge 0, SMILES [*]C(=O)OCC(COP(=O)([O-])OCC[N+](C)(C)C)OC([*])=O
- H2O (WATER; mnx:WATER), H2O, charge 0, SMILES [H]O[H]

The same reaction in each source database:
- VMH PCHOLN281_HSPLA2: Water + Phosphatidylcholine => h + R total 2 position + Lysopc A C28:1 (Delta 5)
